# T-box(Ile) regulon

Organism: Lactobacillus helveticus DPC 4571
Source: RegPrecise 3
Regulator type: RNA regulatory element
Size: 2 genes in 2 operons
Method: comparative genomics reconstruction; positions are relative to the first gene's start codon

Regulated operons:
Operon brnQ
  Element: TGAAAACAAAGAGAA... at -264 (score 116.2)
  brnQ (lhv_1189): Branched-chain amino acid transport system carrier protein
Operon ileS
  Element: TAAAAATTAGATTGA... at -223 (score 68.5)
  ileS (lhv_0863): Isoleucyl-tRNA synthetase (EC 6.1.1.5)

Biological process: Amino acid metabolism
Effector: Ile-tRNA
Regulator family: RF00230
Regulog: T-box(Ile) - Lactobacillaceae
